A biochemical reaction

Equation:
Dimethylallyl diphosphate + ATP <=> Isopentenyladenosine-5'-triphosphate + Diphosphate

Compounds:
- ATP (C00002, C10H16N5O13P3)
- Diphosphate (C00013, H4P2O7)
- Dimethylallyl diphosphate (C00235, C5H12O7P2)
- Isopentenyladenosine-5'-triphosphate (C16424, C15H24N5O13P3)

Substrate-product pairs:
- ATP / Isopentenyladenosine-5'-triphosphate (RC00121)
- Dimethylallyl diphosphate / Isopentenyladenosine-5'-triphosphate (RC02820)

Pathways:
- Zeatin biosynthesis (map00908)
- Metabolic pathways (map01100)
- Biosynthesis of secondary metabolites (map01110)

The reaction described above: 2-isopentenyl-diphosphate:ATP delta2-isopentenyltransferase
KEGG reaction R08051
Also called: dimethylallyl-diphosphate:ATP dimethylallyltransferase

Enzymes:
- adenylate dimethylallyltransferase (ADP/ATP-dependent) (EC 2.5.1.112)

Orthologs:
- adenylate dimethylallyltransferase (cytokinin synthase) (IPT, K10760): Arabidopsis IPT6, IPT1, IPT8, IPT7, IPT3, IPT4, IPT5

Cross-references:
- RHEA: 36334
